Reaction: hydrogencarbonate + phosphoenolpyruvate = oxaloacetate + phosphate
Mass and charge balanced.
Compounds:
- hydrogencarbonate (MNXM1094693; chebi:17544), CHO3, charge -1, SMILES [H]OC(=O)[O-]
- phosphoenolpyruvate (MNXM73; chebi:58702), C3H2O6P, charge -3, SMILES C=C(OP(=O)([O-])[O-])C(=O)[O-]
- oxaloacetate (MNXM46; chebi:16452), C4H2O5, charge -2, SMILES O=C([O-])CC(=O)C(=O)[O-]
- phosphate (MNXM9; chebi:43474), HO4P, charge -2, SMILES [H]OP(=O)([O-])[O-]

The same reaction in each source database:
- BiGG: Oxaloacetate + Phosphate = Bicarbonate + Phosphoenolpyruvate
- MetaCyc: phosphate + oxaloacetate <= phosphoenolpyruvate + hydrogen carbonate
- Rhea: oxaloacetate + phosphate = phosphoenolpyruvate + hydrogencarbonate
- ModelSEED: Phosphate + Oxaloacetate = Phosphoenolpyruvate + H2CO3

Names: Phosphoenolpyruvate carboxylase; phosphate:oxaloacetate carboxy-lyase (phosphorylating); PEP carboxylase; PEPC; PEPCARBOX-RXN.c; PEPCase; phosphate:oxaloacetate carboxy-lyase (adding phosphate, phosphoenolpyruvate-forming); phosphoenolpyruvate carboxylase; phosphoenolpyruvic carboxylase; phosphopyruvate (phosphate) carboxylase
EC numbers: 4.1.1.31 (phosphoenolpyruvate carboxylase)
Source identifiers: BiGG PEPC, MetaCyc PEPCARBOX-RXN, Rhea 28370, ModelSEED rxn20508
MetaNetX MNXR116110
